EC 2.4.1.343: UDP-Gal:alpha-D-GlcNAc-diphosphoundecaprenol alpha-1,3-galactosyltransferase (BRENDA)
Reaction: UDP-alpha-D-galactose + N-acetyl-alpha-D-glucosaminyl-diphospho-ditrans,octacis-undecaprenol = UDP + alpha-D-Gal-(1->3)-alpha-D-GlcNAc-diphospho-ditrans,octacis-undecaprenol
Class: Transferases > Glycosyltransferases > Hexosyltransferases
Synonyms: wclR
MetaCyc pathways: Escherichia coli serotype O:111/Salmonella enterica serotype O:35 O antigen biosynthesis; Escherichia coli serotype O:1B/Salmonella enterica serotype O:42 O antigen biosynthesis

Protein:
- wclR (B5T072); Escherichia coli, Escherichia coli O3 [Chen 2016]

Natural substrates and products:
- UDP-alpha-D-galactose + N-acetyl-alpha-D-glucosaminyl-diphospho-ditrans,octacis-undecaprenol -> UDP + alpha-D-Gal-(1->3)-alpha-D-GlcNAc-diphospho-ditrans,octacis-undecaprenol; Escherichia coli, Escherichia coli O3 [Chen 2016]

Substrates and products:
- the diphosphate and lipid moieties may be critical for acceptor recognition by the enzyme. No substrates: alpha-D-glucosyl-diphosphodecanol, N-acetyl-alpha-D-glucosaminyl-diphospho-1,11-undecadiol 11-phenyl ether, N-acetyl-alpha-D-glucosamine; Escherichia coli, Escherichia coli O3 [Chen 2016]
- UDP-alpha-D-galactose + N-acetyl-alpha-D-glucosaminyl-diphospho-ditrans,octacis-undecaprenol -> UDP + alpha-D-Gal-(1->3)-alpha-D-GlcNAc-diphospho-ditrans,octacis-undecaprenol (product: the galactose residue is linked to the GlcNAc via an alpha-1,3 linkage); Escherichia coli, Escherichia coli O3 [Chen 2016]

Metals and ions:
- Fe2+ (Mg2+, Mn2+ or Fe2+ is required); Escherichia coli [Chen 2016]
- Mg2+ (Mg2+, Mn2+ or Fe2+ is required); Escherichia coli [Chen 2016]
- Mg2+ (assay in presence of 5 mM Mg2+. Mg2+, Mn2+ or Fe2+ is required); Escherichia coli [Chen 2016]

Subunits:
- x * 70240, recombinant GST-fusion protein, SDS-PAGE; Escherichia coli [Chen 2016]

Molecular weight:
- 43948 Da; Escherichia coli [Chen 2016]

Names used:
- wclR; Escherichia coli [Chen 2016]

References:
[Chen 2016] Chen, C.; Liu, B.; Xu, Y.; Utkina, N.; Zhou, D.; Danilov, L.; Torgov, V.; Veselovsky, V.; Feng, L. Biochemical characterization of the novel alpha-1, 3-galactosyltransferase WclR from Escherichia coli O3 (2016), Carbohydr. Res., 430, 36-43.